MNXR157771: Glucosyltransferase I LPS core synthesis min

Reaction: Glucosyl-inner-core-oligosaccharide-lipid-A min + UDP = Inner-core-oligosaccharide-lipid-A-E-coli min + UDP-alpha-D-glucose
Not balanced or not checked.
Compounds:
- Glucosyl-inner-core-oligosaccharide-lipid-A min (MNXM1093039; biggM:gicolipamin)
- UDP (MNXM1102128; chebi:58223), C9H11N2O12P2, charge -3, SMILES O=C1C=CN([C@@H]2O[C@H](COP(=O)([O-])OP(=O)([O-])[O-])[C@@H](O)[C@H]2O)C(=O)N1
- Inner-core-oligosaccharide-lipid-A-E-coli min (MNXM1093227; biggM:icolipamin)
- UDP-alpha-D-glucose (MNXM1364019; chebi:58885), C15H22N2O17P2, charge -2, SMILES O=C1C=CN([C@@H]2O[C@H](COP(=O)([O-])OP(=O)([O-])O[C@H]3O[C@H](CO)[C@@H](O)[C@H](O)[C@H]3O)[C@@H](O)[C@H]2O)C(=O)N1

The same reaction in each source database:
- BiGG GLCTR1min (Glucosyltransferase I LPS core synthesis min): H+ + UDP C9H11N2O12P2 + Glucosyl-inner-core-oligosaccharide-lipid-A min = UDPglucose + Inner-core-oligosaccharide-lipid-A-E-coli min
